Source: MetaCyc pathway diagram

Processes:
1. an acyl-CoA + DMSP => DMSP-CoA + a carboxylate
   catalysed by: DddD
2. 2 H2O + DMSP-CoA => 2 H+ + 3-hydroxypropanoate + dimethyl sulfide + coenzyme A

The pathway described above is: dimethylsulfoniopropanoate degradation II (cleavage)

Identifier: PWY-6056
